Nutsch2005_phototaxis_noncyc_attractant_light (BioModels MODEL0403988150) (part 1 of 6)

Publication: PMID 17708428

A quantitative model of the switch cycle of an archaeal flagellar motor and its sensory control, Nutsch et al, Biophys. J. 2005 ( 16192281 ) and del Rosario et al, IET Syst. Biol. 2007 ( 17708428 ). This is the non-cyclic model for spontaneous simulations used in creating Figure 5C of del Rosario 2007. The value plotted in the figure is ks*A_43(t)/max(ks*A_43(t)), where ks is a model parameter. In the figure, the asymmetric model with 10% and 50% increase in parameter R_cw are compared with data for spontaneous, repellent and attractant stimuli.
There are 5 SBML models provided:
spontaneous simulations (all light parameters Iuv, Ibl and Ior are zero)
repellent dark (sensor via SRII but with Ibl = 0)
repellent light (sensor via SRII)
attractant dark (sensor via SRI but with Iuv=Ior=0)
attractant light (sensor via SRI)
The 5 SBML files are "symmetric" models since the parameters in the clockwise and counter-clockwise directions are equal. For the asymmetric simulations in Figure 5c, parameter R_cw must be increased 10% and 50%.
We provide the following Matlab code to plot figure 5c using the Systems Biology Toolbox:
---- begining of Matlab code
myodeoptions = odeset('AbsTol', 1e-10, 'RelTol', 1e-8);
dark1 = linspace(0, 2, 1000);
lighton = linspace(2, 2+0.02, 100);
dark2 = linspace(2+0.02, 60, 1000);
%for spontaneous, no need to separate since all dark
tspan = [dark1,lighton(2:end),dark2(2:end)];
sbmodspont = SBmodel('Nutsch2005_phototaxis_noncyc_spont.xml');
sbmodrepdark = SBmodel('Nutsch2005_phototaxis_noncyc_rep_dark.xml');
sbmodreplight = SBmodel('Nutsch2005_phototaxis_noncyc_rep_light.xml');
sbmodattdark = SBmodel('Nutsch2005_phototaxis_noncyc_att_dark.xml');
sbmodattlight = SBmodel('Nutsch2005_phototaxis_noncyc_att_light.xml');
R_cw_nominal = SBparameters(sbmodspont, 'R_cw');
R_cw_10inc = R_cw_nominal + 0.1*R_cw_nominal;
R_cw_50inc = R_cw_nominal + 0.5*R_cw_nominal;
sbmodspont10 = SBparameters(sbmodspont, 'R_cw', R_cw_10inc);
sbmodspont50 = SBparameters(sbmodspont, 'R_cw', R_cw_50inc);
clear sbmodspont
sbmodrepdark10 = SBparameters(sbmodrepdark, 'R_cw', R_cw_10inc);
sbmodreplight10 = SBparameters(sbmodreplight, 'R_cw', R_cw_10inc);
sbmodrepdark50 = SBparameters(sbmodrepdark, 'R_cw', R_cw_50inc);
sbmodreplight50 = SBparameters(sbmodreplight, 'R_cw', R_cw_50inc);
clear sbmodrepdark sbmodreplight
sbmodattdark10 = SBparameters(sbmodattdark, 'R_cw', R_cw_10inc);
sbmodattlight10 = SBparameters(sbmodattlight, 'R_cw', R_cw_10inc);
sbmodattdark50 = SBparameters(sbmodattdark, 'R_cw', R_cw_50inc);
sbmodattlight50 = SBparameters(sbmodattlight, 'R_cw', R_cw_50inc);
clear sbmodattdark sbmodattlight
%Asymmetric Spontaneous Simulations, 10% increase in parameter R_cw
sboutput_spont_Rcw10 = SBsimulate(sbmodspont10, 'ode15s', tspan, [], myodeoptions);
%Asymmetric Spontaneous Simulations, 50% increase in parameter R_cw
sboutput_spont_Rcw50 = SBsimulate(sbmodspont50, 'ode15s', tspan, [], myodeoptions);
%Asymmetric Repellent Simulations, 10% increase in parameter R_cw
sboutput_rep_dark1_Rcw10 = SBsimulate(sbmodrepdark10, 'ode15s', dark1, [], myodeoptions);
initcondafterdark1 = sboutput_rep_dark1_Rcw10.statevalues(end,:);
sboutput_rep_light_Rcw10 = SBsimulate(sbmodreplight10, 'ode15s', lighton, initcondafterdark1, myodeoptions);
initcondafterlight = sboutput_rep_light_Rcw10.statevalues(end,:);
sboutput_rep_dark2_Rcw10 = SBsimulate(sbmodrepdark10, 'ode15s', dark2, initcondafterlight, myodeoptions);
%Asymmetric Repellent Simulations, 50% increase in parmaeter R_cw
sboutput_rep_dark1_Rcw50 = SBsimulate(sbmodrepdark50, 'ode15s', dark1, [], myodeoptions);
initcondafterdark1 = sboutput_rep_dark1_Rcw50.statevalues(end,:);
sboutput_rep_light_Rcw50 = SBsimulate(sbmodreplight50, 'ode15s', lighton, initcondafterdark1, myodeoptions);
initcondafterlight = sboutput_rep_light_Rcw50.statevalues(end,:);
sboutput_rep_dark2_Rcw50 = SBsimulate(sbmodrepdark50, 'ode15s', dark2, initcondafterlight, myodeoptions);
%Asymmetric Attractant Simulations, 10% increase in parameter R_cw
sboutput_att_dark1_Rcw10 = SBsimulate(sbmodattdark10, 'ode15s', dark1, [], myodeoptions);
initcondafterdark1 = sboutput_att_dark1_Rcw10.statevalues(end,:);
sboutput_att_light_Rcw10 = SBsimulate(sbmodattlight10, 'ode15s', lighton, initcondafterdark1, myodeoptions);
initcondafterlight = sboutput_att_light_Rcw10.statevalues(end,:);
sboutput_att_dark2_Rcw10 = SBsimulate(sbmodattdark10, 'ode15s', dark2, initcondafterlight, myodeoptions);
%Asymmetric Attractant Simulations, 50% increase in parameter R_cw
sboutput_att_dark1_Rcw50 = SBsimulate(sbmodattdark50, 'ode15s', dark1, [], myodeoptions);
initcondafterdark1 = sboutput_att_dark1_Rcw50.statevalues(end,:);
sboutput_att_light_Rcw50 = SBsimulate(sbmodattlight50, 'ode15s', lighton, initcondafterdark1, myodeoptions);
initcondafterlight = sboutput_att_light_Rcw50.statevalues(end,:);
sboutput_att_dark2_Rcw50 = SBsimulate(sbmodattdark50, 'ode15s', dark2, initcondafterlight, myodeoptions);
A44cwindex = stateindexSB(sbmodspont10, 'A_cw43');
A44ccwindex = stateindexSB(sbmodspont10, 'A_ccw43');
ks_cw = SBparameters(sbmodspont10, 'ks_cw');
ks_cc = SBparameters(sbmodspont10, 'ks_cc');
yfig5cspontRcw10 = (sboutput_spont_Rcw10.statevalues(:, A44cwindex)*ks_cw + sboutput_spont_Rcw10.statevalues(:, A44ccwindex)*ks_cc) / ...
max(sboutput_spont_Rcw10.statevalues(:, A44cwindex)*ks_cw + sboutput_spont_Rcw10.statevalues(:, A44ccwindex)*ks_cc);
yfig5cspontRcw50 = (sboutput_spont_Rcw50.statevalues(:, A44cwindex)*ks_cw + sboutput_spont_Rcw50.statevalues(:, A44ccwindex)*ks_cc) / ...
max(sboutput_spont_Rcw50.statevalues(:, A44cwindex)*ks_cw + sboutput_spont_Rcw50.statevalues(:, A44ccwindex)*ks_cc);
A44cwindex = stateindexSB(sbmodrepdark10, 'A_cw43');
A44ccwindex = stateindexSB(sbmodrepdark10, 'A_ccw43');
ks_cw = SBparameters(sbmodrepdark10, 'ks_cw');
ks_cc = SBparameters(sbmodrepdark10, 'ks_cc');
tfig5crepRcw10 = [sboutput_rep_dark1_Rcw10.time(:)', sboutput_rep_light_Rcw10.time(:)', sboutput_rep_dark2_Rcw10.time(:)'];
A44cwrepRcw10 = [sboutput_rep_dark1_Rcw10.statevalues(:, A44cwindex);
sboutput_rep_light_Rcw10.statevalues(:, A44cwindex);
sboutput_rep_dark2_Rcw10.statevalues(:, A44cwindex)];
A44ccwrepRcw10 = [sboutput_rep_dark1_Rcw10.statevalues(:, A44ccwindex);
sboutput_rep_light_Rcw10.statevalues(:, A44ccwindex);
sboutput_rep_dark2_Rcw10.statevalues(:, A44ccwindex)];
yfig5crepRcw10 = (A44cwrepRcw10*ks_cw + A44ccwrepRcw10*ks_cc) / ...
max(A44cwrepRcw10*ks_cw + A44ccwrepRcw10*ks_cc);
tfig5crepRcw50 = [sboutput_rep_dark1_Rcw50.time(:)', sboutput_rep_light_Rcw50.time(:)', sboutput_rep_dark2_Rcw50.time(:)'];
A44cwrepRcw50 = [sboutput_rep_dark1_Rcw50.statevalues(:, A44cwindex);
sboutput_rep_light_Rcw50.statevalues(:, A44cwindex);
sboutput_rep_dark2_Rcw50.statevalues(:, A44cwindex)];
A44ccwrepRcw50 = [sboutput_rep_dark1_Rcw50.statevalues(:, A44ccwindex);
sboutput_rep_light_Rcw50.statevalues(:, A44ccwindex);
sboutput_rep_dark2_Rcw50.statevalues(:, A44ccwindex)];
yfig5crepRcw50 = (A44cwrepRcw50*ks_cw + A44ccwrepRcw50*ks_cc) / ...
max(A44cwrepRcw50*ks_cw + A44ccwrepRcw50*ks_cc);
A44cwindex = stateindexSB(sbmodattdark10, 'A_cw43');
A44ccwindex = stateindexSB(sbmodattdark10, 'A_ccw43');
ks_cw = SBparameters(sbmodattdark10, 'ks_cw');
ks_cc = SBparameters(sbmodattdark10, 'ks_cc');
tfig5cattRcw10 = [sboutput_att_dark1_Rcw10.time(:)', sboutput_att_light_Rcw10.time(:)', sboutput_att_dark2_Rcw10.time(:)'];
A44cwattRcw10 = [sboutput_att_dark1_Rcw10.statevalues(:, A44cwindex);
sboutput_att_light_Rcw10.statevalues(:, A44cwindex);
sboutput_att_dark2_Rcw10.statevalues(:, A44cwindex)];
A44ccwattRcw10 = [sboutput_att_dark1_Rcw10.statevalues(:, A44ccwindex);
sboutput_att_light_Rcw10.statevalues(:, A44ccwindex);
sboutput_att_dark2_Rcw10.statevalues(:, A44ccwindex)];
yfig5cattRcw10 = (A44cwattRcw10*ks_cw + A44ccwattRcw10*ks_cc) / ...
max(A44cwattRcw10*ks_cw + A44ccwattRcw10*ks_cc);
tfig5cattRcw50 = [sboutput_att_dark1_Rcw50.time(:)', sboutput_att_light_Rcw50.time(:)', sboutput_att_dark2_Rcw50.time(:)'];
A44cwattRcw50 = [sboutput_att_dark1_Rcw50.statevalues(:, A44cwindex);
sboutput_att_light_Rcw50.statevalues(:, A44cwindex);
sboutput_att_dark2_Rcw50.statevalues(:, A44cwindex)];
A44ccwattRcw50 = [sboutput_att_dark1_Rcw50.statevalues(:, A44ccwindex);
sboutput_att_light_Rcw50.statevalues(:, A44ccwindex);
sboutput_att_dark2_Rcw50.statevalues(:, A44ccwindex)];
yfig5cattRcw50 = (A44cwattRcw50*ks_cw + A44ccwattRcw50*ks_cc) / ...
max(A44cwattRcw50*ks_cw + A44ccwattRcw50*ks_cc);
figure
plot(tfig5crepRcw10, yfig5crepRcw10, 'y', 'linewidth', 2)
hold on
plot(tfig5crepRcw50, yfig5crepRcw50, 'k')
legend('R_{cw} increased 10%', 'R_{cw} increased 50%')
plot(sboutput_spont_Rcw10.time, yfig5cspontRcw10, 'y', 'linewidth', 2)
plot(sboutput_spont_Rcw50.time, yfig5cspontRcw50, 'k')
plot(tfig5cattRcw10, yfig5cattRcw10, 'y', 'linewidth', 2)
plot(tfig5cattRcw50, yfig5cattRcw50, 'k')
grid on
myaxis = axis; axis([0 60 0 1.2])
text(1, 1.1, 'repellent'); text(10, 1.1, 'spontaneous'); text(25, 1.1, 'attractant')
xlabel('time, s'); y

Compartments: cell (size 1)

Species
- R_cw0: initial 0
- R_ccw0: initial 0
- R_cw1: initial 0
- R_ccw1: initial 0
- R_cw2: initial 0
- R_ccw2: initial 0
- R_cw3: initial 0
- R_ccw3: initial 0
- R_cw4: initial 0
- R_ccw4: initial 0
- R_cw5: initial 0
- R_ccw5: initial 0
- R_cw6: initial 0
- R_ccw6: initial 0
- R_cw7: initial 0
- R_ccw7: initial 0
- R_cw8: initial 0
- R_ccw8: initial 0
- R_cw9: initial 0
- R_ccw9: initial 0
- R_cw10: initial 0
- R_ccw10: initial 0
- R_cw11: initial 0
- R_ccw11: initial 0
- R_cw12: initial 0
- R_ccw12: initial 0
- R_cw13: initial 0
- R_ccw13: initial 0
- R_cw14: initial 0
- R_ccw14: initial 0
- R_cw15: initial 0
- R_ccw15: initial 0
- R_cw16: initial 0
- R_ccw16: initial 0
- R_cw17: initial 0
- R_ccw17: initial 0
- R_cw18: initial 0
- R_ccw18: initial 0
- R_cw19: initial 0
- R_ccw19: initial 0
- R_cw20: initial 0
- R_ccw20: initial 0
- R_cw21: initial 0
- R_ccw21: initial 0
- R_cw22: initial 0
- R_ccw22: initial 0
- R_cw23: initial 0
- R_ccw23: initial 0
- R_cw24: initial 0
- R_ccw24: initial 0
- R_cw25: initial 0
- R_ccw25: initial 0
- R_cw26: initial 0
- R_ccw26: initial 0
- R_cw27: initial 0
- R_ccw27: initial 0
- R_cw28: initial 0
- R_ccw28: initial 0
- R_cw29: initial 0
- R_ccw29: initial 0
- R_cw30: initial 0
- R_ccw30: initial 0
- R_cw31: initial 0
- R_ccw31: initial 0
- R_cw32: initial 0
- R_ccw32: initial 0
- R_cw33: initial 0
- R_ccw33: initial 0
- R_cw34: initial 0
- R_ccw34: initial 0
- R_cw35: initial 0
- R_ccw35: initial 0
- R_cw36: initial 0
- R_ccw36: initial 0
- R_cw37: initial 0
- R_ccw37: initial 0
- R_cw38: initial 0
- R_ccw38: initial 0
- R_cw39: initial 0
- R_ccw39: initial 0
- R_cw40: initial 0
- R_ccw40: initial 0
- R_cw41: initial 0
- R_ccw41: initial 0
- R_cw42: initial 0
- R_ccw42: initial 0
- R_cw43: initial 0
- R_ccw43: initial 0
- R_cw44: initial 0
- R_ccw44: initial 0
- C_cw0: initial 0
- C_ccw0: initial 0
- C_cw1: initial 0
- C_ccw1: initial 0
- C_cw2: initial 0
- C_ccw2: initial 0
- C_cw3: initial 0
- C_ccw3: initial 0
- C_cw4: initial 0
- C_ccw4: initial 0
- C_cw5: initial 0
- C_ccw5: initial 0
- C_cw6: initial 0
- C_ccw6: initial 0
- C_cw7: initial 0
- C_ccw7: initial 0
- C_cw8: initial 0
- C_ccw8: initial 0
- C_cw9: initial 0
- C_ccw9: initial 0
- C_cw10: initial 0
- C_ccw10: initial 0
- C_cw11: initial 0
- C_ccw11: initial 0
- C_cw12: initial 0
- C_ccw12: initial 0
- C_cw13: initial 0
- C_ccw13: initial 0
- C_cw14: initial 0
- C_ccw14: initial 0
- C_cw15: initial 0
- C_ccw15: initial 0
- C_cw16: initial 0
- C_ccw16: initial 0
- C_cw17: initial 0
- C_ccw17: initial 0
- C_cw18: initial 0
- C_ccw18: initial 0
- C_cw19: initial 0
- C_ccw19: initial 0
- C_cw20: initial 0
- C_ccw20: initial 0
- C_cw21: initial 0
- C_ccw21: initial 0
- C_cw22: initial 0
- C_ccw22: initial 0
- C_cw23: initial 0
- C_ccw23: initial 0
- C_cw24: initial 0
- C_ccw24: initial 0
- C_cw25: initial 0
- C_ccw25: initial 0
- C_cw26: initial 0
- C_ccw26: initial 0
- C_cw27: initial 0
- C_ccw27: initial 0
- C_cw28: initial 0
- C_ccw28: initial 0
- C_cw29: initial 0
- C_ccw29: initial 0
- C_cw30: initial 0
- C_ccw30: initial 0
- C_cw31: initial 0
- C_ccw31: initial 0
- C_cw32: initial 0
- C_ccw32: initial 0
- C_cw33: initial 0
- C_ccw33: initial 0
- C_cw34: initial 0
- C_ccw34: initial 0
- C_cw35: initial 0
- C_ccw35: initial 0
- C_cw36: initial 0
- C_ccw36: initial 0
- C_cw37: initial 0
- C_ccw37: initial 0
- C_cw38: initial 0
- C_ccw38: initial 0
- C_cw39: initial 0
- C_ccw39: initial 0
- C_cw40: initial 0
- C_ccw40: initial 0
- C_cw41: initial 0
- C_ccw41: initial 0
- C_cw42: initial 0
- C_ccw42: initial 0
- C_cw43: initial 0
- C_ccw43: initial 0
- C_cw44: initial 0
- C_ccw44: initial 0
- A_cw0: initial 0
- A_ccw0: initial 0
- A_cw1: initial 0
- A_ccw1: initial 0
- A_cw2: initial 0
- A_ccw2: initial 0
- A_cw3: initial 0
- A_ccw3: initial 0
- A_cw4: initial 0
- A_ccw4: initial 0
- A_cw5: initial 0
- A_ccw5: initial 0
- A_cw6: initial 0
- A_ccw6: initial 0
- A_cw7: initial 0
- A_ccw7: initial 0
- A_cw8: initial 0
- A_ccw8: initial 0
- A_cw9: initial 0
- A_ccw9: initial 0
- A_cw10: initial 0
- A_ccw10: initial 0
- A_cw11: initial 0
- A_ccw11: initial 0
- A_cw12: initial 0
- A_ccw12: initial 0
- A_cw13: initial 0
- A_ccw13: initial 0
- A_cw14: initial 0
- A_ccw14: initial 0
- A_cw15: initial 0
- A_ccw15: initial 0
- A_cw16: initial 0
- A_ccw16: initial 0
- A_cw17: initial 0
- A_ccw17: initial 0
- A_cw18: initial 0
- A_ccw18: initial 0
- A_cw19: initial 0
- A_ccw19: initial 0
- A_cw20: initial 0
- A_ccw20: initial 0
- A_cw21: initial 0
- A_ccw21: initial 0
- A_cw22: initial 0
- A_ccw22: initial 0
- A_cw23: initial 0
- A_ccw23: initial 0
- A_cw24: initial 0
- A_ccw24: initial 0
- A_cw25: initial 0
- A_ccw25: initial 0
- A_cw26: initial 0
- A_ccw26: initial 0
- A_cw27: initial 0
- A_ccw27: initial 0
- A_cw28: initial 0
- A_ccw28: initial 0
- A_cw29: initial 0
- A_ccw29: initial 0
- A_cw30: initial 0
- A_ccw30: initial 0
- A_cw31: initial 0
- A_ccw31: initial 0
- A_cw32: initial 0
- A_ccw32: initial 0
- A_cw33: initial 0
- A_ccw33: initial 0
- A_cw34: initial 0
- A_ccw34: initial 0
- A_cw35: initial 0
- A_ccw35: initial 0
- A_cw36: initial 0
- A_ccw36: initial 0
- A_cw37: initial 0
- A_ccw37: initial 0
- A_cw38: initial 0
- A_ccw38: initial 0
- A_cw39: initial 0
- A_ccw39: initial 0
- A_cw40: initial 0
- A_ccw40: initial 0
- A_cw41: initial 0
- A_ccw41: initial 0
- A_cw42: initial 0
- A_ccw42: initial 0
- A_cw43: initial 0
- A_ccw43: initial 0
- A_cw44: initial 0
- A_ccw44: initial 0
- E_cw0: initial 4.30142e-32
- E_ccw0: initial 4.34489e-34
- E_cw1: initial 1.31626e-29
- E_ccw1: initial 1.32956e-31
- E_cw2: initial 1.96913e-27
- E_ccw2: initial 1.98903e-29
- E_cw3: initial 1.91922e-25
- E_ccw3: initial 1.93861e-27
- E_cw4: initial 1.37026e-23
- E_ccw4: initial 1.38411e-25
- E_cw5: initial 7.63994e-22
- E_ccw5: initial 7.71715e-24
- E_cw6: initial 3.46299e-20
- E_ccw6: initial 3.49799e-22
- E_cw7: initial 1.31174e-18
- E_ccw7: initial 1.32499e-20
- E_cw8: initial 4.23583e-17
- E_ccw8: initial 4.27864e-19
- E_cw9: initial 1.18375e-15
- E_ccw9: initial 1.19572e-17
- E_cw10: initial 2.89646e-14
- E_ccw10: initial 2.92574e-16
- E_cw11: initial 6.25924e-13
- E_ccw11: initial 6.32251e-15
- E_cw12: initial 1.19732e-11
- E_ccw12: initial 1.20942e-13
- E_cw13: initial 1.99128e-10
- E_ccw13: initial 2.01141e-12
- E_cw14: initial 2.72667e-09
- E_ccw14: initial 2.75423e-11
- E_cw15: initial 2.85113e-08
- E_ccw15: initial 2.87995e-10
- E_cw16: initial 2.16147e-07
- E_ccw16: initial 2.18332e-09
- E_cw17: initial 1.18346e-06
- E_ccw17: initial 1.19542e-08
- E_cw18: initial 4.85264e-06
- E_ccw18: initial 4.90169e-08
- E_cw19: initial 1.57582e-05
- E_ccw19: initial 1.59175e-07
- E_cw20: initial 4.29808e-05
- E_ccw20: initial 4.34151e-07
- E_cw21: initial 0.000103804
- E_ccw21: initial 1.04853e-06
- E_cw22: initial 0.000231803
- E_ccw22: initial 2.34145e-06
- E_cw23: initial 0.000494512
- E_ccw23: initial 4.99509e-06
- E_cw24: initial 0.00103035
- E_ccw24: initial 1.04076e-05
- E_cw25: initial 0.00212192
- E_ccw25: initial 2.14335e-05
- E_cw26: initial 0.00432835
- E_ccw26: initial 4.37207e-05
- E_cw27: initial 0.00867911
- E_ccw27: initial 8.76678e-05
- E_cw28: initial 0.0168207
- E_ccw28: initial 0.000169906
- E_cw29: initial 0.0307198
- E_ccw29: initial 0.0003103
- E_cw30: initial 0.0511639
- E_ccw30: initial 0.000516807
- E_cw31: initial 0.0746672
- E_ccw31: initial 0.000754214
- E_cw32: initial 0.0909837
- E_ccw32: initial 0.000919027
- E_cw33: initial 0.087278
- E_ccw33: initial 0.000881596
- E_cw34: initial 0.087278
- E_ccw34: initial 0.000881596
- E_cw35: initial 0.0290482
- E_ccw35: initial 0.000293416
- E_cw36: initial 0.00846563
- E_ccw36: initial 8.55114e-05
- E_cw37: initial 0.00139407
- E_ccw37: initial 1.40816e-05
- E_cw38: initial 0.000120657
- E_ccw38: initial 1.21875e-06
- E_cw39: initial 5.1751e-06
- E_ccw39: initial 5.22738e-08
- E_cw40: initial 1.04487e-07
- E_ccw40: initial 1.05543e-09
- E_cw41: initial 9.40837e-10
- E_ccw41: initial 9.50341e-12
- E_cw42: initial 3.51746e-12
- E_ccw42: initial 3.55299e-14
- E_cw43: initial 4.85676e-15
- E_ccw43: initial 4.90582e-17
- E_cw44: initial 2.04128e-18
- E_ccw44: initial 2.06188e-20
- Start_cw: initial 0.01
- Start_ccw: initial 0.99
- Stop_cw: initial 0
- Stop_ccw: initial 0
- SRI587: initial 0.0382
- SRI373: initial 0.2567
- SRI510: initial 0.7052
- M1: initial 0.73
- M0: initial 0.27
- CheYP_cw: initial 0
- CheYP_ccw: initial 0
- CheBP: initial 0
- meanAct: initial 0
- Csum_cw: initial 0
- Csum_ccw: initial 0
- Esum_cw: initial 1
- Esum_ccw: initial 1

Reactions
1. R_cw0ass: R_cw0 => R_cw1
   modifier: CheYP_cw (raises the rate)
   rate = CheYP_cw * R_cw0 * (44 - 0) * kassR_cw
   with kassR_cw = 0.5341
2. R_ccw0ass: R_ccw0 => R_ccw1
   modifier: CheYP_ccw (raises the rate)
   rate = CheYP_ccw * R_ccw0 * (44 - 0) * kassR_cc
   with kassR_cc = 0.5341
3. R_cw1ass: R_cw1 => R_cw2
   modifier: CheYP_cw (raises the rate)
   rate = CheYP_cw * R_cw1 * (44 - 1) * kassR_cw
   with kassR_cw = 0.5341
4. R_ccw1ass: R_ccw1 => R_ccw2
   modifier: CheYP_ccw (raises the rate)
   rate = CheYP_ccw * R_ccw1 * (44 - 1) * kassR_cc
   with kassR_cc = 0.5341
5. R_cw2ass: R_cw2 => R_cw3
   modifier: CheYP_cw (raises the rate)
   rate = CheYP_cw * R_cw2 * (44 - 2) * kassR_cw
   with kassR_cw = 0.5341
6. R_ccw2ass: R_ccw2 => R_ccw3
   modifier: CheYP_ccw (raises the rate)
   rate = CheYP_ccw * R_ccw2 * (44 - 2) * kassR_cc
   with kassR_cc = 0.5341
7. R_cw3ass: R_cw3 => R_cw4
   modifier: CheYP_cw (raises the rate)
   rate = CheYP_cw * R_cw3 * (44 - 3) * kassR_cw
   with kassR_cw = 0.5341
8. R_ccw3ass: R_ccw3 => R_ccw4
   modifier: CheYP_ccw (raises the rate)
   rate = CheYP_ccw * R_ccw3 * (44 - 3) * kassR_cc
   with kassR_cc = 0.5341
9. R_cw4ass: R_cw4 => R_cw5
   modifier: CheYP_cw (raises the rate)
   rate = CheYP_cw * R_cw4 * (44 - 4) * kassR_cw
   with kassR_cw = 0.5341
10. R_ccw4ass: R_ccw4 => R_ccw5
   modifier: CheYP_ccw (raises the rate)
   rate = CheYP_ccw * R_ccw4 * (44 - 4) * kassR_cc
   with kassR_cc = 0.5341
11. R_cw5ass: R_cw5 => R_cw6
   modifier: CheYP_cw (raises the rate)
   rate = CheYP_cw * R_cw5 * (44 - 5) * kassR_cw
   with kassR_cw = 0.5341
12. R_ccw5ass: R_ccw5 => R_ccw6
   modifier: CheYP_ccw (raises the rate)
   rate = CheYP_ccw * R_ccw5 * (44 - 5) * kassR_cc
   with kassR_cc = 0.5341
13. R_cw6ass: R_cw6 => R_cw7
   modifier: CheYP_cw (raises the rate)
   rate = CheYP_cw * R_cw6 * (44 - 6) * kassR_cw
   with kassR_cw = 0.5341
14. R_ccw6ass: R_ccw6 => R_ccw7
   modifier: CheYP_ccw (raises the rate)
   rate = CheYP_ccw * R_ccw6 * (44 - 6) * kassR_cc
   with kassR_cc = 0.5341
15. R_cw7ass: R_cw7 => R_cw8
   modifier: CheYP_cw (raises the rate)
   rate = CheYP_cw * R_cw7 * (44 - 7) * kassR_cw
   with kassR_cw = 0.5341
16. R_ccw7ass: R_ccw7 => R_ccw8
   modifier: CheYP_ccw (raises the rate)
   rate = CheYP_ccw * R_ccw7 * (44 - 7) * kassR_cc
   with kassR_cc = 0.5341
17. R_cw8ass: R_cw8 => R_cw9
   modifier: CheYP_cw (raises the rate)
   rate = CheYP_cw * R_cw8 * (44 - 8) * kassR_cw
   with kassR_cw = 0.5341
18. R_ccw8ass: R_ccw8 => R_ccw9
   modifier: CheYP_ccw (raises the rate)
   rate = CheYP_ccw * R_ccw8 * (44 - 8) * kassR_cc
   with kassR_cc = 0.5341
19. R_cw9ass: R_cw9 => R_cw10
   modifier: CheYP_cw (raises the rate)
   rate = CheYP_cw * R_cw9 * (44 - 9) * kassR_cw
   with kassR_cw = 0.5341
20. R_ccw9ass: R_ccw9 => R_ccw10
   modifier: CheYP_ccw (raises the rate)
   rate = CheYP_ccw * R_ccw9 * (44 - 9) * kassR_cc
   with kassR_cc = 0.5341
21. R_cw10ass: R_cw10 => R_cw11
   modifier: CheYP_cw (raises the rate)
   rate = CheYP_cw * R_cw10 * (44 - 10) * kassR_cw
   with kassR_cw = 0.5341
22. R_ccw10ass: R_ccw10 => R_ccw11
   modifier: CheYP_ccw (raises the rate)
   rate = CheYP_ccw * R_ccw10 * (44 - 10) * kassR_cc
   with kassR_cc = 0.5341
23. R_cw11ass: R_cw11 => R_cw12
   modifier: CheYP_cw (raises the rate)
   rate = CheYP_cw * R_cw11 * (44 - 11) * kassR_cw
   with kassR_cw = 0.5341
24. R_ccw11ass: R_ccw11 => R_ccw12
   modifier: CheYP_ccw (raises the rate)
   rate = CheYP_ccw * R_ccw11 * (44 - 11) * kassR_cc
   with kassR_cc = 0.5341
25. R_cw12ass: R_cw12 => R_cw13
   modifier: CheYP_cw (raises the rate)
   rate = CheYP_cw * R_cw12 * (44 - 12) * kassR_cw
   with kassR_cw = 0.5341
26. R_ccw12ass: R_ccw12 => R_ccw13
   modifier: CheYP_ccw (raises the rate)
   rate = CheYP_ccw * R_ccw12 * (44 - 12) * kassR_cc
   with kassR_cc = 0.5341
27. R_cw13ass: R_cw13 => R_cw14
   modifier: CheYP_cw (raises the rate)
   rate = CheYP_cw * R_cw13 * (44 - 13) * kassR_cw
   with kassR_cw = 0.5341
28. R_ccw13ass: R_ccw13 => R_ccw14
   modifier: CheYP_ccw (raises the rate)
   rate = CheYP_ccw * R_ccw13 * (44 - 13) * kassR_cc
   with kassR_cc = 0.5341
29. R_cw14ass: R_cw14 => R_cw15
   modifier: CheYP_cw (raises the rate)
   rate = CheYP_cw * R_cw14 * (44 - 14) * kassR_cw
   with kassR_cw = 0.5341
30. R_ccw14ass: R_ccw14 => R_ccw15
   modifier: CheYP_ccw (raises the rate)
   rate = CheYP_ccw * R_ccw14 * (44 - 14) * kassR_cc
   with kassR_cc = 0.5341
31. R_cw15ass: R_cw15 => R_cw16
   modifier: CheYP_cw (raises the rate)
   rate = CheYP_cw * R_cw15 * (44 - 15) * kassR_cw
   with kassR_cw = 0.5341
32. R_ccw15ass: R_ccw15 => R_ccw16
   modifier: CheYP_ccw (raises the rate)
   rate = CheYP_ccw * R_ccw15 * (44 - 15) * kassR_cc
   with kassR_cc = 0.5341
33. R_cw16ass: R_cw16 => R_cw17
   modifier: CheYP_cw (raises the rate)
   rate = CheYP_cw * R_cw16 * (44 - 16) * kassR_cw
   with kassR_cw = 0.5341
34. R_ccw16ass: R_ccw16 => R_ccw17
   modifier: CheYP_ccw (raises the rate)
   rate = CheYP_ccw * R_ccw16 * (44 - 16) * kassR_cc
   with kassR_cc = 0.5341
35. R_cw17ass: R_cw17 => R_cw18
   modifier: CheYP_cw (raises the rate)
   rate = CheYP_cw * R_cw17 * (44 - 17) * kassR_cw
   with kassR_cw = 0.5341
36. R_ccw17ass: R_ccw17 => R_ccw18
   modifier: CheYP_ccw (raises the rate)
   rate = CheYP_ccw * R_ccw17 * (44 - 17) * kassR_cc
   with kassR_cc = 0.5341
37. R_cw18ass: R_cw18 => R_cw19
   modifier: CheYP_cw (raises the rate)
   rate = CheYP_cw * R_cw18 * (44 - 18) * kassR_cw
   with kassR_cw = 0.5341
38. R_ccw18ass: R_ccw18 => R_ccw19
   modifier: CheYP_ccw (raises the rate)
   rate = CheYP_ccw * R_ccw18 * (44 - 18) * kassR_cc
   with kassR_cc = 0.5341
39. R_cw19ass: R_cw19 => R_cw20
   modifier: CheYP_cw (raises the rate)
   rate = CheYP_cw * R_cw19 * (44 - 19) * kassR_cw
   with kassR_cw = 0.5341
40. R_ccw19ass: R_ccw19 => R_ccw20
   modifier: CheYP_ccw (raises the rate)
   rate = CheYP_ccw * R_ccw19 * (44 - 19) * kassR_cc
   with kassR_cc = 0.5341
41. R_cw20ass: R_cw20 => R_cw21
   modifier: CheYP_cw (raises the rate)
   rate = CheYP_cw * R_cw20 * (44 - 20) * kassR_cw
   with kassR_cw = 0.5341
42. R_ccw20ass: R_ccw20 => R_ccw21
   modifier: CheYP_ccw (raises the rate)
   rate = CheYP_ccw * R_ccw20 * (44 - 20) * kassR_cc
   with kassR_cc = 0.5341
43. R_cw21ass: R_cw21 => R_cw22
   modifier: CheYP_cw (raises the rate)
   rate = CheYP_cw * R_cw21 * (44 - 21) * kassR_cw
   with kassR_cw = 0.5341
44. R_ccw21ass: R_ccw21 => R_ccw22
   modifier: CheYP_ccw (raises the rate)
   rate = CheYP_ccw * R_ccw21 * (44 - 21) * kassR_cc
   with kassR_cc = 0.5341
45. R_cw22ass: R_cw22 => R_cw23
   modifier: CheYP_cw (raises the rate)
   rate = CheYP_cw * R_cw22 * (44 - 22) * kassR_cw
   with kassR_cw = 0.5341
46. R_ccw22ass: R_ccw22 => R_ccw23
   modifier: CheYP_ccw (raises the rate)
   rate = CheYP_ccw * R_ccw22 * (44 - 22) * kassR_cc
   with kassR_cc = 0.5341
47. R_cw23ass: R_cw23 => R_cw24
   modifier: CheYP_cw (raises the rate)
   rate = CheYP_cw * R_cw23 * (44 - 23) * kassR_cw
   with kassR_cw = 0.5341
48. R_ccw23ass: R_ccw23 => R_ccw24
   modifier: CheYP_ccw (raises the rate)
   rate = CheYP_ccw * R_ccw23 * (44 - 23) * kassR_cc
   with kassR_cc = 0.5341
49. R_cw24ass: R_cw24 => R_cw25
   modifier: CheYP_cw (raises the rate)
   rate = CheYP_cw * R_cw24 * (44 - 24) * kassR_cw
   with kassR_cw = 0.5341
50. R_ccw24ass: R_ccw24 => R_ccw25
   modifier: CheYP_ccw (raises the rate)
   rate = CheYP_ccw * R_ccw24 * (44 - 24) * kassR_cc
   with kassR_cc = 0.5341
51. R_cw25ass: R_cw25 => R_cw26
   modifier: CheYP_cw (raises the rate)
   rate = CheYP_cw * R_cw25 * (44 - 25) * kassR_cw
   with kassR_cw = 0.5341
52. R_ccw25ass: R_ccw25 => R_ccw26
   modifier: CheYP_ccw (raises the rate)
   rate = CheYP_ccw * R_ccw25 * (44 - 25) * kassR_cc
   with kassR_cc = 0.5341
53. R_cw26ass: R_cw26 => R_cw27
   modifier: CheYP_cw (raises the rate)
   rate = CheYP_cw * R_cw26 * (44 - 26) * kassR_cw
   with kassR_cw = 0.5341
54. R_ccw26ass: R_ccw26 => R_ccw27
   modifier: CheYP_ccw (raises the rate)
   rate = CheYP_ccw * R_ccw26 * (44 - 26) * kassR_cc
   with kassR_cc = 0.5341
55. R_cw27ass: R_cw27 => R_cw28
   modifier: CheYP_cw (raises the rate)
   rate = CheYP_cw * R_cw27 * (44 - 27) * kassR_cw
   with kassR_cw = 0.5341
56. R_ccw27ass: R_ccw27 => R_ccw28
   modifier: CheYP_ccw (raises the rate)
   rate = CheYP_ccw * R_ccw27 * (44 - 27) * kassR_cc
   with kassR_cc = 0.5341
57. R_cw28ass: R_cw28 => R_cw29
   modifier: CheYP_cw (raises the rate)
   rate = CheYP_cw * R_cw28 * (44 - 28) * kassR_cw
   with kassR_cw = 0.5341
58. R_ccw28ass: R_ccw28 => R_ccw29
   modifier: CheYP_ccw (raises the rate)
   rate = CheYP_ccw * R_ccw28 * (44 - 28) * kassR_cc
   with kassR_cc = 0.5341
59. R_cw29ass: R_cw29 => R_cw30
   modifier: CheYP_cw (raises the rate)
   rate = CheYP_cw * R_cw29 * (44 - 29) * kassR_cw
   with kassR_cw = 0.5341
60. R_ccw29ass: R_ccw29 => R_ccw30
   modifier: CheYP_ccw (raises the rate)
   rate = CheYP_ccw * R_ccw29 * (44 - 29) * kassR_cc
   with kassR_cc = 0.5341
61. R_cw30ass: R_cw30 => R_cw31
   modifier: CheYP_cw (raises the rate)
   rate = CheYP_cw * R_cw30 * (44 - 30) * kassR_cw
   with kassR_cw = 0.5341
62. R_ccw30ass: R_ccw30 => R_ccw31
   modifier: CheYP_ccw (raises the rate)
   rate = CheYP_ccw * R_ccw30 * (44 - 30) * kassR_cc
   with kassR_cc = 0.5341
63. R_cw31ass: R_cw31 => R_cw32
   modifier: CheYP_cw (raises the rate)
   rate = CheYP_cw * R_cw31 * (44 - 31) * kassR_cw
   with kassR_cw = 0.5341
64. R_ccw31ass: R_ccw31 => R_ccw32
   modifier: CheYP_ccw (raises the rate)
   rate = CheYP_ccw * R_ccw31 * (44 - 31) * kassR_cc
   with kassR_cc = 0.5341
65. R_cw32ass: R_cw32 => R_cw33
   modifier: CheYP_cw (raises the rate)
   rate = CheYP_cw * R_cw32 * (44 - 32) * kassR_cw
   with kassR_cw = 0.5341
66. R_ccw32ass: R_ccw32 => R_ccw33
   modifier: CheYP_ccw (raises the rate)
   rate = CheYP_ccw * R_ccw32 * (44 - 32) * kassR_cc
   with kassR_cc = 0.5341
67. R_cw33ass: R_cw33 => R_cw34
   modifier: CheYP_cw (raises the rate)
   rate = CheYP_cw * R_cw33 * (44 - 33) * kassR_cw
   with kassR_cw = 0.5341
68. R_ccw33ass: R_ccw33 => R_ccw34
   modifier: CheYP_ccw (raises the rate)
   rate = CheYP_ccw * R_ccw33 * (44 - 33) * kassR_cc
   with kassR_cc = 0.5341
69. R_cw34ass: R_cw34 => R_cw35
   modifier: CheYP_cw (raises the rate)
   rate = CheYP_cw * R_cw34 * (44 - 34) * kassR_cw
   with kassR_cw = 0.5341
70. R_ccw34ass: R_ccw34 => R_ccw35
   modifier: CheYP_ccw (raises the rate)
   rate = CheYP_ccw * R_ccw34 * (44 - 34) * kassR_cc
   with kassR_cc = 0.5341
71. R_cw35ass: R_cw35 => R_cw36
   modifier: CheYP_cw (raises the rate)
   rate = CheYP_cw * R_cw35 * (44 - 35) * kassR_cw
   with kassR_cw = 0.5341
72. R_ccw35ass: R_ccw35 => R_ccw36
   modifier: CheYP_ccw (raises the rate)
   rate = CheYP_ccw * R_ccw35 * (44 - 35) * kassR_cc
   with kassR_cc = 0.5341